Pathway figure: Metabolic pathways implicated in ferroptosis in BC
Paper: Ferroptosis-autophagy crosstalk in bladder cancer: mechanisms and therapeutic implications. Youzhi Wang, et al. Mol Cancer. 2026;25(NA). PMC13037127, F1
Text mining of the figure suggests these Homo sapiens genes: TF, PCBP2, STEAP1, ST6GALNAC6, HSPB1, HSPA5, FTH1, UCHL5, MAFG-AS1, MAFG, SLC7A11, ALOX15B, FGFR3, GSTZ1, HMGB1, GPX4, BECN1, EMP1, MTOR, FLRT2, ACSL4, PPARG, WTAP, PHGDH, SND1, PROM2

Caption: Metabolic pathways implicated in ferroptosis in BC. Ferroptosis is mainly caused by iron-related lipid peroxidation, and the absorption, storage, utilization and export of iron in iron metabolism will affect ferroptosis. STAMP1-mediated ferric iron reduction can increase labile iron pools to sensitize cells to ferroptosis via the Fenton response. The classical inhibitory pathway of ferritin metabolism is mainly uptake of Cys by the cystine-glutamate antiporter (system xc −), which is used for the synthesis of GSH. GPX4 utilizes GSH as a cofactor to reduce lipid hydroperoxides to lipid alcohols. In addition, the activation of ACSL4 and lncRNA RP11-89/miR-129-5p/PROM2 in the lipid metabolism pathway can promote the peroxidation of PUFA and induce ferroptosis. Conversely, the PI3K/AKT/mTOR pathway is able to promote Fin56, bupivacaine and FGFR3/SCD1-mediated MUFA formation and convert MUFAs to their acyl-CoA esters under the action of ACSL3 for incorporation into membrane phospholipids, thereby protecting cancer cells from ferroptosis
